MNXR147876: cysteine hydrogen-sulfide-lyase (adding HCN)

Reaction: 3-cyano-L-alanine + hydrogen sulfide = cyanide + cysteine
Mass and charge balanced.
Compounds:
- 3-cyano-L-alanine (MNXM1105116; chebi:77860), C4H6N2O2, charge 0, SMILES N#CC[C@H]([NH3+])C(=O)[O-]
- hydrogen sulfide (MNXM1366460; chebi:29919), HS, charge -1, SMILES [H][S-]
- cyanide (MNXM1107738; chebi:17514), CN, charge -1, SMILES [C-]#N
- cysteine (MNXM738067; chebi:15356), C3H7NO2S, charge 0, SMILES NC(CS)C(=O)O
EC numbers: 4.4.1.9 (L-3-cyanoalanine synthase)

The same reaction in each source database:
- KEGG R02846 (cysteine hydrogen-sulfide-lyase (adding HCN)): Cysteine + Cyanide ion <=> Hydrogen sulfide + 3-Cyano-L-alanine
